Acetazolamide
Canis lupus familiaris, Comparative Toxicogenomics Database, MeSH D000086

Effects on cell and tissue processes:
- Acetazolamide results in decreased glomerular filtration, in Urinary Tract (PMID 6278951)
- Acetazolamide results in increased positive regulation of urine volume, in Urinary Tract (PMID 6278951)
- Ethacrynic Acid promotes the reaction [Acetazolamide results in increased positive regulation of urine volume], in Urinary Tract (PMID 6278951)
- Ouabain promotes the reaction [Acetazolamide results in increased positive regulation of urine volume], in Urinary Tract (PMID 6278951)
- Ouabain promotes the reaction [Ethacrynic Acid promotes the reaction [Acetazolamide results in increased positive regulation of urine volume]], in Urinary Tract (PMID 6278951)
- Acetazolamide results in increased renal sodium excretion, in Urinary Tract (PMID 6278951)
- Ethacrynic Acid promotes the reaction [Acetazolamide results in increased renal sodium excretion], in Urinary Tract (PMID 6278951)
- Ouabain inhibits the reaction [Acetazolamide results in increased renal sodium excretion], in Urinary Tract (PMID 6278951)
- Ouabain inhibits the reaction [Ethacrynic Acid promotes the reaction [Acetazolamide results in increased renal sodium excretion]], in Urinary Tract (PMID 6278951)
- Acetazolamide results in decreased vasoconstriction, in Lung (PMID 15247196)
